hematopoietic stem cell specification enabled by jag2b Drer
Organism: Danio rerio
Type: Gene Ontology causal activity model
Gene products: efna1b, jag2b, wnt16

Activities in causal order:
1. activity of jag2b [PMID 35388409]
   occurs in: somite [PMID 35388409]
   is causally upstream of or within step 2 (Notch signaling pathway) [PMID 35388409]

2. Notch signaling pathway
   occurs in: somite [PMID 35388409]
   is causally upstream of or within step 3 (efna1b activity) [PMID 35388409]

3. activity of efna1b [PMID 35388409]
   occurs in: somite [PMID 35388409]
   is causally upstream of or within step 4 (wnt16 activity) [PMID 35388409]

4. activity of wnt16 [PMID 35388409]
   occurs in: somite [PMID 35388409]
   is causally upstream of or within step 5 (hematopoietic stem cell differentiation) [PMID 35388409]

5. hematopoietic stem cell differentiation
   occurs in: ventral wall of dorsal aorta [PMID 35388409]